Phospholipid metabolism in Burkholderia pseudomallei (strain K96243)

Class: Lipid metabolism

Member: Phosphate acyltransferase, gene plsX (BPSL2443), UniProt Q63S82, EC 2.3.1.274
  a fatty acyl-[ACP] + phosphate = an acyl phosphate + holo-[ACP] [RHEA:42292]
  Location: Cytoplasm
  Evidence for the pathway: by sequence model
Member: Glycerol-3-phosphate acyltransferase, gene plsY (BPSL0866), UniProt Q63WM5, EC 2.3.1.275
  an acyl phosphate + sn-glycerol 3-phosphate = a 1-acyl-sn-glycero-3-phosphate + phosphate [RHEA:34075]
  Location: Cell inner membrane; Multi-pass membrane protein
  Function: Catalyzes the transfer of an acyl group from acyl-phosphate (acyl-PO(4)) to glycerol-3-phosphate (G3P) to form lysophosphatidic acid (LPA). This enzyme utilizes acyl-phosphate as fatty acyl donor, but not acyl-CoA or acyl-ACP.
  Evidence for the pathway: by sequence model
